Operon: Replication (DnaA) IV  (SMP0002242, PW002310)

Organism: Escherichia coli
Category: Protein

Description
The DnaA replication operon consists of the genes dnaA, dnaN and recF. This operon can be regulated by two promoters, one at -232 and the other at -153. The promoter at -232 is activated by an ArgP DNA-binding transcriptional activator binding to either 219.5, -49.5 or -69.5 and it can be repressed by a DnaA-ATP transcriptional dual regulator binding to 23 bp downstream the promoter. The second promoter is activated and repressed by DnaA binding to -40, -51, or -61 , and repressed by DnaA binding to -57

Proteins
DNA-directed RNA polymerase subunit beta (rpoB, P0A8V2); DNA-directed RNA polymerase subunit beta' (rpoC, P0A8T7); Chromosomal replication initiator protein DnaA (dnaA, P03004); RNA polymerase, sigma 70 (sigma D) factor (rpoD, P00579); DNA-directed RNA polymerase subunit alpha (rpoA, P0A7Z4)

Metabolites
Adenosine triphosphate

Steps
1. Chromosomal replication initiator protein DnaA (dnaA) + Adenosine triphosphate => Chromosomal replication initiator protein DnaA (dnaA)
2. RNA polymerase sigma 70 (rpoC, rpoB, rpoA, rpoD) => RNA polymerase sigma 70 (rpoC, rpoB, rpoA, rpoD) (the change is not specified)
3. RNA polymerase sigma 70 (rpoC, rpoB, rpoA, rpoD) => Promoter + RNA polymerase sigma 70 (rpoC, rpoB, rpoA, rpoD)